Organism: Photorhabdus laumondii subsp. laumondii (strain DSM 15139 / CIP 105565 / TT01) (Photorhabdus luminescens subsp. laumondii)

Sub-pathway: GDP-D-glycero-alpha-D-manno-heptose from D-glycero-alpha-D-manno-heptose 7-phosphate
Step 2 of 3: D-glycero-alpha-D-manno-heptose-1,7-bisphosphate 7-phosphatase, gene gmhB2 (plu4825), UniProt Q7MY63, EC 3.1.3.83
  D-glycero-alpha-D-manno-heptose 1,7-bisphosphate + H2O = D-glycero-alpha-D-manno-heptose 1-phosphate + phosphate [RHEA:28522]
  Location: Cytoplasm
  Function: Converts the D-glycero-alpha-D-manno-heptose 1,7-bisphosphate intermediate into D-glycero-alpha-D-manno-heptose 1-phosphate by removing the phosphate group at the C-7 position.

Pathway: GDP-D-glycero-alpha-D-manno-heptose biosynthesis (nucleotide-sugar biosynthesis) in Photorhabdus laumondii subsp. laumondii (strain DSM 15139 / CIP 105565 / TT01) (Photorhabdus luminescens subsp. laumondii).
